MUC20 suppression
MUC20 Suppresses the Hepatocyte Growth Factor-Induced Grb2-Ras Pathway by Binding to a Multifunctional Docking Site of Met. Toshio Higuchi, et al. Mol Cell Biol. 2004 Sep;24(17):7456-7468. PMC506992, F7

Model of MUC20 suppression. (A) A MUC20 monomer has less ability to associate with Met. In this condition, Grb2 is recruited to HGF-activated Met, followed by activation of signaling cascades leading to proliferation. (B) MUC20 oligomerization caused by either an overproduction of MUC20 or an unknown endogenous factor(s) leads to the association with Met, blocking Grb2 recruitment to Met and suppressing the Grb2-Ras pathway, but does not affect Gab1 recruitment. The oligomerizing domain in MUC20 is referred to as the self-oligomerizing domain (SOD). PLCγ, phospholipase C-γ.

Text mining of the figure suggests these Homo sapiens genes: MUC20, HGF, GAB1, GRB2
